Possible Homo sapiens genes, matched automatically to the figure's text: ALOX15, ALOX12, ALOX5, MT-CO1, PGD

Caption: Prostaglandin synthesis pathway. The COX enzymes COX1 and COX2, which reduce arachidonic acid to prostaglandin H2 (PGH2), are the main targets of COX2-specific inhibitors and NSAIDs. PGH2 becomes a substrate for thromboxane, prostacyclin and prostaglandin synthases, which are converted into thromboxane A2 (TXA2), PGI2, PGE2 and prostaglandin D2 (PGD2). Arachidonic lipoxygenesases and hydroperoxides (HPETEs) convert arachidonic acid into leukotrienes and other inflammation-mediating eicosanoids.
Paper: Genetic variation in prostaglandin synthesis and related pathways, NSAID use and colorectal cancer risk in the Colon Cancer Family Registry. Alexa J. Resler, et al. Carcinogenesis. 2014 Sep;35(9):2121-2126. PMC4146420, Fig. 1
Pathway figure: Prostaglandin synthesis pathway
